# Serine/threonine-protein kinase WNK4 (gene WNK4, UniProt Q96J92, HMDBP01325, locus 17q21-q22); also called Protein kinase lysine-deficient 4, Protein kinase with no lysine 4

Organism: Homo sapiens
EC: 2.7.11.1
Location: Cell junction; tight junction
General function: Involved in protein kinase activity
Specific function: Regulates the activity of the thiazide-sensitive Na-Cl cotransporter, SLC12A3, by phosphorylation which appears to prevent membrane trafficking of SLC12A3. Also inhibits the renal K(+) channel, KCNJ1, via a kinase-independent mechanism by which it induces clearance of the protein from the cell surface by clathrin-dependent endocytosis. WNK4 appears to act as a molecular switch that can vary the balance between NaCl reabsorption and K(+) secretion to maintain integrated homeostasis
Domains: Pkinase (PF00069)

## Associated metabolites
Chloride ion; Magnesium

## Gene Ontology
Function: catalytic activity; protein serine/threonine kinase activity; protein kinase activity; atp binding; adenyl ribonucleotide binding; adenyl nucleotide binding; purine nucleoside binding; nucleoside binding; binding; transferase activity; transferase activity, transferring phosphorus-containing groups; kinase activity
Process: metabolic process; protein amino acid phosphorylation; phosphorylation; phosphate metabolic process; phosphorus metabolic process; cellular metabolic process

## References
PMID 14702039, PMID 17344846, PMID 11498583, PMID 11571656